Operon: copA
Species: Escherichia coli K-12 MG1655
Database: RegulonDB 14.5
Location: 508875-511379, reverse strand
Promoter sequences: the transcription start is the capital letter

Genes in order:
1. copA (b0484): Cu+ exporting P-type ATPase|soluble Cu+ chaperone

Transcription units:
- copA, from promoter copAp (sigma70), start -32 from copA, sequence acccgcctggtttattaatttcttgaccttccccttgctggaaggtttaacctttatcacAgccagtcaaaactgtcttaa; activated by CueR-Cu+. Strong evidence, PMID 10915804, 28925527, 31586033, 22674118.
